Regulon: bkdR regulon
Species: Bacillus subtilis 168
Database: SubtiWiki
Description: transcriptional activator (for SigL-dependent promoter)
Regulator gene: transcriptional regulator
Function: regulation of branched-chain amino acid utilization
Locus: BSU_24100

Activated targets (7):
Operon ptb-bcd-buk-lpdV-bkdAA-bkdAB-bkdB
  - ptb (BSU_24090), phosphate butyryltransferase
  - bcd (BSU_24080), valine dehydrogenase, isoleucine dehydrogenase, L-leucine dehydrogenase
  - buk (BSU_24070), butyrate kinase
  - lpdV (BSU_24060), 2-oxoisovalerate dehydrogenase (E3 subunit, dihydrolipoamide dehydrogenase)
  - bkdAA (BSU_24050), 2-oxoisovalerate dehydrogenase (E1 alpha subunit)
  - bkdAB (BSU_24040), 2-oxoisovalerate dehydrogenase (E1 beta subunit)
  - bkdB (BSU_24030), 2-oxoisovalerate dehydrogenase (E2 subunit, lipoamide acyltransferase)
